CM_PM24997239 (Virtual Cell model)

Publication: PMID 24997239


Species
- V: symbol HIV_proteins; initial 5
- C: symbol CRFs; initial 0

Reactions
1. Kb: (nothing) => V
   rate = (3600.0 * compartment * v)
   with v = 0.00134 molecules.s-1.litre-1
   in compartment
2. Kv: V => 2 V
   rate = (3600.0 * compartment * Vmax * HIV_proteins / (Km + HIV_proteins))
   with Km = 380 molecules.litre-1, Vmax = 0.134 molecules.s-1.litre-1
   in compartment
3. Kcv: C + V => C
   rate = (3600.0 * compartment * k1 * HIV_proteins * CRFs)
   with k1 = 0.0295 litre.s-1.molecules-1
   in compartment
4. Kdv: V => (nothing)
   rate = (3600.0 * compartment * k1 * HIV_proteins)
   with k1 = 6.85e-05 s-1
   in compartment
5. Kc: (nothing) => C
   rate = (3600.0 * compartment * v)
   with v = 0.07 molecules.s-1.litre-1
   in compartment
6. Kvc: C + V => V
   rate = (3600.0 * compartment * k1 * HIV_proteins * CRFs)
   with k1 = 0.927 litre.s-1.molecules-1
   in compartment
7. Kdc: C => (nothing)
   rate = (3600.0 * compartment * k1 * CRFs)
   with k1 = 5.01e-05 s-1
   in compartment